Organism: Aggregatibacter actinomycetemcomitans (Actinobacillus actinomycetemcomitans) (Haemophilus actinomycetemcomitans)

Member: dTDP-4-dehydrorhamnose reductase, gene rmlD, UniProt O66251, EC 1.1.1.133
  dTDP-beta-L-rhamnose + NADP(+) = dTDP-4-dehydro-beta-L-rhamnose + NADPH + H(+) [RHEA:21796] PMID:10702238
  Cofactors: Mg(2+)
  Evidence for the pathway: experimental (PMID:10702238)

Pathway: dTDP-L-rhamnose biosynthesis (carbohydrate biosynthesis) in Aggregatibacter actinomycetemcomitans (Actinobacillus actinomycetemcomitans) (Haemophilus actinomycetemcomitans).
